Pyridoxine 5'-phosphate biosynthesis in Nitratidesulfovibrio vulgaris (strain DSM 19637 / Miyazaki F) (Desulfovibrio vulgaris)

Class: Cofactor biosynthesis

Sub-pathway: pyridoxine 5'-phosphate from D-erythrose 4-phosphate
Step 5 of 5: Pyridoxine 5'-phosphate synthase, gene pdxJ (DvMF_0281), UniProt B8DPF1, EC 2.6.99.2
  3-amino-2-oxopropyl phosphate + 1-deoxy-D-xylulose 5-phosphate = pyridoxine 5'-phosphate + phosphate + 2 H2O + H(+) [RHEA:15265]
  Location: Cytoplasm
  Function: Catalyzes the complicated ring closure reaction between the two acyclic compounds 1-deoxy-D-xylulose-5-phosphate (DXP) and 3-amino-2-oxopropyl phosphate (1-amino-acetone-3-phosphate or AAP) to form pyridoxine 5'-phosphate (PNP) and inorganic phosphate.
  Evidence for the pathway: by sequence model
